MNXR183716: N-acyl-aliphatic-L-amino acid amidohydrolase

Reaction: an L-alpha-amino acid + Carboxylates = an N-acyl-L-amino acid + H2O
Not balanced or not checked.
EC numbers: 3.5.1.14 (N-acyl-aliphatic-L-amino acid amidohydrolase)

The same reaction in each source database:
- ModelSEED rxn40867: H2O + N-Acyl-L-amino acid = L-Amino acid + Carboxylates
